A KEGG ortholog group

Pathways:
  cAMP signaling pathway (map04024)
  Neuroactive ligand-receptor interaction (map04080)
  Hormone signaling (map04081)
  Long-term depression (map04730)
  map04900 (map04900)
  Cushing syndrome (map04934)

Functional classification:
  KEGG Orthology (KO) > Brite Hierarchies > Protein families: signaling and cellular processes > G protein-coupled receptors
  G protein-coupled receptors > Secretin receptor family > Hypothalamic hormone > Corticotropin-releasing hormone (CRH)

This ortholog is corticotropin releasing hormone receptor 1.
KEGG ortholog K04578
Symbol: CRHR1

Genes in model organisms:
  Homo sapiens (human): CRHR1
  Mus musculus (house mouse): Crhr1
  Drosophila melanogaster (fruit fly): Dh44-R2, Dh44-R1
  Caenorhabditis elegans (nematode): seb-3
  Rattus norvegicus (rat): Crhr1
  Danio rerio (zebrafish): crhr1

Cross-references:
  GO: 0015056
  TC: 9.A.14.4.3

References:
  Chen R et al. Expression cloning of a human corticotropin-releasing-factor receptor. Proc Natl Acad Sci U S A 90:8967-71 (1993) PMID:7692441
